Pathway figure: Main pathway of apoptosis in SIMI
Paper: The Role of Mitochondrial Dysfunction and Inflammatory Response in the Pathogenesis of Sepsis-Induced Myocardial Injury: A Mechanistic Study. An-Bu Liu, et al. J Inflamm Res. 2025;18(NA). PMC12582404, F2
Possible Homo sapiens genes, matched automatically to the figure's text: FAS, FADD, BAX

Caption: Main pathway of apoptosis in SIMI. The apoptotic pathway can be categorized into three distinct types: the extrinsic death receptor pathway, the intrinsic mitochondrial pathway, and the intrinsic endoplasmic reticulum (ER) pathway. The extrinsic apoptotic cascade is primarily activated through the specific activation of FADD receptors and caspase-8. The intrinsic ER pathway is primarily triggered by various stress factors that lead to the efflux of calcium ions from the ER, activating caspase-12, which in turn activates the effector caspase-3 and initiates the apoptosis cascade. The intrinsic mitochondrial apoptotic pathway is activated by the release of cytochrome c and SMAC, which leads to the upregulation of pro-apoptotic protein Bax and the induction of apoptosis. Additionally, the interaction between cytochrome c, Apaf-1, and caspase-9 can also trigger the extrinsic apoptotic cascade. Black arrows present for direct processes. Black colored dotted squared box present for mitochondrial dysfunction process
